Chemoprotective and chemosensitizing effects of apigenin on cancer therapy
Chemoprotective and chemosensitizing effects of apigenin on cancer therapy. Zahra Nozhat, et al. Cancer Cell Int. 2021;21:574. PMC8555304, F3

The schematic apoptosis and autophagy induction by apigenin when it is simultaneously used with a chemo drug. Two dimers of the RTK phosphorylate together in multiple tyrosine sites within the RTK intracellular domain which mediate different downstream signaling cascades such as PI3K/AKT pathway. PI3K/AKT signaling is initiated through interaction between activated RTK and adaptor proteins. PI3K phosphorylates AKT protein and p-AKT triggers the activation of several proteins playing critical role in apoptosis. The over-activation of PI3K/AKT results in the over-expression of the anti-apoptic proteins such as Bcl-2, Bcl-xL, Bax, Bad and Mcl-1. These proteins inhibit the down-stream cascade of apoptosis and cause indefinite cell proliferation. Co-administration of apigenin and chemo drugs induces apoptosis by the inhibition of the anti-apoptic proteins. Autophagy is the other activated mechanism by apigenin-chemo drugs suggested in different studies. In autophagy, apigenin-chemo drugs increases JNK. It has been reported that activation of JNK can induce Bcl-2 phosphorylation, resulting in the release of Beclin-1and autophagy activation. Generally, these results revealed a fundamental role of JNK in apigenin-induced autophagy and apoptosis. Nrf2, a redox-sensitive transcription factor, regulates the expression of cytoprotective genes and protective cells against oxidative/electrophilic agents-induced damages. Nrf2 binds to the AREs in the promoters of various cytoprotective genes and regulates their expression. Nrf2 overexpression increases chemoresistance, therefore, its inhibition by apigenin plus chemo drugs sensitizes different cancer cells against chemo drugs. NF-κB, is inhibited by the inhibitory IκB protein in the cell cytoplasm. External stimuli causes to the ubiquitination of IκB and NF-κB release. Then, NF-κB enters to the nucleus and starts the transcription of target genes, such as TNF-α, IL-1β and TGFβ to promote inflammatory responses. These proteins play critical roles in the nephrotoxicity which is induced by some of the chemo drugs such as cisplatin. Apigenin dramatically reduced chemo drugs-induced kidney dysfunction by anti-oxidant and anti-inflammatory effects by inhibition of the NF-κB- IκB complex separation by p38 protein. (Inhibition Activation)

Possible Homo sapiens genes, matched automatically to the figure's text: BAD, MEI1, BAX, TNF, KEAP1
